lasiocarpine
Rattus norvegicus, Comparative Toxicogenomics Database, MeSH C005136

Lasiocarpine results in increased expression of mRNA:
- Abcb1b, Adam8, Aldh1a1, Aldh1a7, Ccng1, Cdkn1a, Cyria, Eda2r, Hsd17b13, Il17rd, Jam3, Mgmt, Mybl1, Mybl2, Nrcam, Nupr1, UGT2B17 (PMID 32419051)
- Hmgn5, Stc1, Tlr8 (PMID 34185104)

Lasiocarpine results in decreased expression of mRNA:
- Axl, Clec4f, Csf1r, Fcna, Gzma, Hpgd, Pltp, Stac3 (PMID 32419051)

Lasiocarpine affects the activity of protein:
- Gpt (PMID 32419051)

Lasiocarpine results in increased phosphorylation of protein:
- H2ax (PMID 31289892)

Interactions in context:
- CYP3A2 protein results in increased metabolism of lasiocarpine (PMID 31103741)
- CYP3A23-3A1 protein results in increased metabolism of lasiocarpine (PMID 31103741)
